Compound: Methysergide
KEGG compound C07199

Properties:
* Formula: C21H27N3O2
* Exact mass: 353.2103
* Mol weight: 353.46

Comment:
* Same as: D02357

Cross-references:
* CAS: 361-37-5
* PubChem: 9408
* ChEBI: 584020
* PDB-CCD: H8J[PDBj]
* NIKKAJI: J76.430B
